Caption: Diagram of Leukocyte extravasation signaling (LES) canonical pathways with overlaid molecular activity prediction as identified by Ingenuity Pathway Analysis (IPA) analysis of the differentially expressed genes in mandibular condylar cartilage zones and femoral condylar cartilage (FCC). The upregulated (red color) and downregulated (green color) genes identified in six comparisons, MZvC (a), HZvC (b), FZvMZ (c), FZvHZ (d), PZvMZ (e), PZvHZ (f) are shown along with predictions on biological function. Cell mobility, cell polarity, tail retraction, and actin cytoskeleton contraction biologic processes were predicted to be activated (orange color) at the deep zones (MZ & HZ) as compared FCC. These processes are predicted to be decreased (blue color) at MCC superficial layer (FZ & PZ) when compared to deeper zones. Data were analyzed through the use of IPA (QIAGEN Inc., https://www.qiagenbioinformatics.com/products/ingenuitypathway-analysis).
Paper: Implications of zonal architecture on differential gene expression profiling and altered pathway expressions in mandibular condylar cartilage. Aisha M. Basudan, et al. Sci Rep. 2021;11:16915. PMC8376865, F2
Pathway figure: Implications of zonal architecture on differential gene expression profiling and altered pathway expressions in mandibular condylar cartilage
